Organism: Streptomyces griseus subsp. griseus (strain JCM 4626 / CBS 651.72 / NBRC 13350 / KCC S-0626 / ISP 5235)

Sub-pathway: N-formimidoyl-L-glutamate from L-histidine
Step 2 of 3: Urocanate hydratase, gene hutU (SGR_4462), UniProt B1VUR5, EC 4.2.1.49
  4-imidazolone-5-propanoate = trans-urocanate + H2O [RHEA:13101]
  Cofactors: NAD(+)
  Location: Cytoplasm
  Evidence for the pathway: by sequence model
Step 3 of 3: Imidazolonepropionase, gene hutI (SGR_4465), UniProt B1VUR8, EC 3.5.2.7
  4-imidazolone-5-propanoate + H2O = N-formimidoyl-L-glutamate [RHEA:23660]
  Cofactors: Zn(2+), Fe(3+)
  Location: Cytoplasm
  Evidence for the pathway: by sequence model

Pathway: L-histidine degradation into L-glutamate (amino-acid degradation) in Streptomyces griseus subsp. griseus (strain JCM 4626 / CBS 651.72 / NBRC 13350 / KCC S-0626 / ISP 5235).
